Tetrahydrofolate biosynthesis in Plasmodium falciparum (isolate K1 / Thailand)

Class: Cofactor biosynthesis

Sub-pathway: 5,6,7,8-tetrahydrofolate from 7,8-dihydrofolate
Step 1 of 1: Bifunctional dihydrofolate reductase-thymidylate synthase, UniProt P13922, EC 1.5.1.3, 2.1.1.45
  (6S)-5,6,7,8-tetrahydrofolate + NADP(+) = 7,8-dihydrofolate + NADPH + H(+) [RHEA:15009]
  dUMP + (6R)-5,10-methylene-5,6,7,8-tetrahydrofolate = 7,8-dihydrofolate + dTMP [RHEA:12104]
  Function: Bifunctional enzyme. Involved in de novo dTMP biosynthesis. Key enzyme in folate metabolism. Catalyzes an essential reaction for de novo glycine and purine synthesis, DNA precursor synthesis, and for the conversion of dUMP to dTMP.
